Pathway figure: Main biosynthetic pathway steps highlighting the relationships among phenylalanine (PHE), the phenylpropanoid pathway, acetophenone, benzoic acid and its glycosides, and salicylic acid (SA)
Paper: Effects of Water Deficit and Heat Stress on Nicotiana langsdorffii Metabolomic Pattern Modified by Insertion of rolD Gene from Agrobacterium rhizogenes. Elisa Scalabrin, et al. Metabolites. 2020 Aug;10(8):310. PMC7463493, F5

Caption: Main biosynthetic pathway steps highlighting the relationships among phenylalanine (PHE), the phenylpropanoid pathway, acetophenone, benzoic acid and its glycosides, and salicylic acid (SA). Yellow arrows indicate the variations during WS exposition.
